MNXR170748: reaction in the MetaNetX namespace

Reaction: UDP-N-acetyl-alpha-D-galactosamine (MNXM1100890) + a globoside Gb4Cer (MNXM162686) = UDP (MNXM1102128) + a globoside IV3GalNAc-Gb4Cer (MNXM163466) + H(+) (MNXM1)
Mass and charge balanced.
Compounds:
- UDP-N-acetyl-alpha-D-galactosamine (MNXM1100890; chebi:67138), C17H25N3O17P2, charge -2, SMILES CC(=O)N[C@H]1[C@@H](OP(=O)([O-])OP(=O)([O-])OC[C@H]2O[C@@H](N3C=CC(=O)NC3=O)[C@H](O)[C@@H]2O)O[C@H](CO)[C@H](O)[C@@H]1O
- a globoside Gb4Cer (MNXM162686; chebi:88167), C30H50N2O23*2, charge 0, SMILES [*]C(=O)N[C@@H](CO[C@@H]1O[C@H](CO)[C@@H](O[C@@H]2O[C@H](CO)[C@H](O[C@H]3O[C@H](CO)[C@H](O)[C@H](O[C@@H]4O[C@H](CO)[C@H](O)[C@H](O)[C@H]4NC(C)=O)[C@H]3O)[C@H](O)[C@H]2O)[C@H](O)[C@H]1O)[C@@H]([*])O
- UDP (MNXM1102128; chebi:58223), C9H11N2O12P2, charge -3, SMILES O=C1C=CN([C@@H]2O[C@H](COP(=O)([O-])OP(=O)([O-])[O-])[C@@H](O)[C@H]2O)C(=O)N1
- a globoside IV3GalNAc-Gb4Cer (MNXM163466; chebi:90400), C38H63N3O28*2, charge 0, SMILES [*]C(=O)N[C@@H](CO[C@@H]1O[C@H](CO)[C@@H](O[C@@H]2O[C@H](CO)[C@H](O[C@H]3O[C@H](CO)[C@H](O)[C@H](O[C@@H]4O[C@H](CO)[C@H](O)[C@H](O[C@H]5O[C@H](CO)[C@H](O)[C@H](O)[C@H]5NC(C)=O)[C@H]4NC(C)=O)[C@H]3O)[C@H](O)[C@H]2O)[C@H](O)[C@H]1O)[C@@H]([*])O
- H(+) (MNXM1; mnx:PROTON), H, charge 1, SMILES [H+]

The same reaction in each source database:
- Rhea 56568: a globoside Gb4Cer + UDP-N-acetyl-alpha-D-galactosamine = a globoside IV3GalNAc-Gb4Cer + UDP + H(+)
